MNXR176198: OGA

Reaction: H(+) (MNXM1) + L-threonine residue (MNXM729162) + N-acetyl-alpha-D-glucosamine (MNXM97255) = Protein-N-acetyl-D-glucosamine-L-thr (MNXM680866) + H2O (WATER)
Mass and charge balanced.
EC numbers: 3.2.1.169 (protein O-GlcNAcase)

The same reaction in each source database:
- ModelSEED rxn22217 (OGA; BtGH84; O-GlcNAc hydrolase; O-GlcNAcase; RXN-11891.c; [protein]-3-O-(N-acetyl-D-glucosaminyl)-L-serine/threonine N-acetylglucosaminyl hydrolase; glycoside hydrolase O-GlcNAcase; protein O-GlcNAcase): H2O + Protein-N-acetyl-D-glucosamine-L-thr = N-acetyl-alpha-D-glucosamine + Proteins-L-Threonines
